Iron (part 3 of 3)
Mus musculus, Comparative Toxicogenomics Database, MeSH D007501

- [Iron-Dextran Complex results in increased abundance of Iron] which affects glutathione metabolic process, in Retina (PMID 33285147)
- [Iron-Dextran Complex results in increased abundance of Iron] which affects glutathione metabolic process, in Liver (PMID 33393188)
- [[Iron-Dextran Complex results in increased abundance of Iron] which affects glutathione metabolic process] which results in decreased abundance of Glutathione, in Retina (PMID 33285147)
- [[Iron-Dextran Complex results in increased abundance of Iron] which affects glutathione metabolic process] which results in decreased abundance of Glutathione, in Liver (PMID 33393188)
- [[Iron-Dextran Complex results in increased abundance of Iron] which affects glutathione metabolic process] which results in increased abundance of Glutathione Disulfide, in Retina (PMID 33285147)
- [Iron-Dextran Complex results in increased abundance of Iron] which results in increased glutathione peroxidase activity, in Liver (PMID 33393188)
- [1-Methyl-4-phenylpyridinium affects iron import into cell] which results in increased import of Iron, in Dopaminergic Neurons, Cell Line (PMID 36435477)
- 3-Hydroxybutyric Acid affects the reaction [ZFP36 protein affects the reaction [[1-Methyl-4-phenylpyridinium affects iron import into cell] which results in increased import of Iron]], in Dopaminergic Neurons, Cell Line (PMID 36435477)
- 3-Hydroxybutyric Acid inhibits the reaction [[1-Methyl-4-phenylpyridinium affects iron import into cell] which results in increased import of Iron], in Dopaminergic Neurons, Cell Line (PMID 36435477)
- ACSL4 protein affects the reaction [[1-Methyl-4-phenylpyridinium affects iron import into cell] which results in increased import of Iron], in Dopaminergic Neurons, Cell Line (PMID 36435477)
- [Dietary Fats affects iron import into cell] which results in decreased abundance of Iron, in Liver (PMID 32283200)
- ferrostatin-1 inhibits the reaction [[1-Methyl-4-phenylpyridinium affects iron import into cell] which results in increased import of Iron], in Dopaminergic Neurons, Cell Line (PMID 36435477)
- ZFP36 protein affects the reaction [[1-Methyl-4-phenylpyridinium affects iron import into cell] which results in increased import of Iron], in Dopaminergic Neurons, Cell Line (PMID 36435477)
- ZFP36 protein affects the reaction [ACSL4 protein affects the reaction [[1-Methyl-4-phenylpyridinium affects iron import into cell] which results in increased import of Iron]], in Dopaminergic Neurons, Cell Line (PMID 36435477)
- ZFP36 protein inhibits the reaction [[1-Methyl-4-phenylpyridinium affects iron import into cell] which results in increased import of Iron], in Dopaminergic Neurons, Cell Line (PMID 36435477)
- [1,3-dichloro-2-propanol results in decreased iron ion homeostasis] which results in increased abundance of Iron, in Liver (PMID 35870111)
- [1-Methyl-4-phenyl-1,2,3,6-tetrahydropyridine affects iron ion homeostasis] which results in increased abundance of Iron, in Brain (PMID 36435477)
- [1-nitropyrene affects iron ion homeostasis] which results in increased abundance of Iron, in Placenta (PMID 37993079)
- AADAC protein affects the reaction [[Carbon Tetrachloride affects iron ion homeostasis] which results in increased abundance of Iron], in Liver (PMID 39367970)
- [Acetaminophen affects iron ion homeostasis] which results in increased abundance of Iron, in Spleen (PMID 38825056)
- Acetylcysteine inhibits the reaction [[Iron, Dietary results in decreased iron ion homeostasis] which results in increased abundance of Iron], in Plasma (PMID 31542421)
- Acetylcysteine inhibits the reaction [[Iron, Dietary results in decreased iron ion homeostasis] which results in increased abundance of Iron], in Heart (PMID 31542421)
- [[Arsenic co-treated with Fluorides] affects iron ion homeostasis] which results in increased abundance of Iron, in Liver (PMID 38676876)
- [[Azoxymethane co-treated with Dextran Sulfate] affects iron ion homeostasis] which results in increased abundance of Iron, in Colon (PMID 39551424)
- [bisphenol A affects iron ion homeostasis] which results in increased abundance of Iron, in Placenta (PMID 38326183)
- [bisphenol A results in decreased iron ion homeostasis] which results in decreased abundance of Iron, in Fetal Blood, Serum (PMID 27690074)
- [butylbenzyl phthalate affects iron ion homeostasis] which results in increased abundance of Iron, in Testis (PMID 39921026)
- [[Cadmium Chloride results in increased abundance of Cadmium] which affects iron ion homeostasis] which results in increased abundance of Iron, in Lung (PMID 37022104)
- [Carbon Tetrachloride affects iron ion homeostasis] which results in increased abundance of Iron, in Liver (PMID 39367970)
- [Cisplatin affects iron ion homeostasis] which results in increased abundance of Iron, in Kidney (PMID 38014886)
- [Cisplatin affects iron ion homeostasis] which results in increased abundance of Iron, in Ovary (PMID 38056807)
- [CLN5 protein affects iron ion homeostasis] which results in increased abundance of Iron, in Cerebellum (PMID 24804307)
- [CLN5 protein affects iron ion homeostasis] which results in increased abundance of Iron, in Olfactory Bulb (PMID 24804307)
- [CLN5 protein affects iron ion homeostasis] which results in increased abundance of Iron, in Spinal Cord (PMID 24804307)
- cordycepin inhibits the reaction [[Cisplatin affects iron ion homeostasis] which results in increased abundance of Iron], in Kidney (PMID 38014886)
- Curcumin inhibits the reaction [[Firemaster BP-6 affects iron ion homeostasis] which results in increased abundance of Iron], in Liver (PMID 39934342)
- [Cyclophosphamide affects iron ion homeostasis] which affects the abundance of Iron, in Serum (PMID 32129080)
- [Cyclophosphamide affects iron ion homeostasis] which affects the abundance of Iron, in Liver (PMID 32129080)
- [Cyclophosphamide affects iron ion homeostasis] which affects the abundance of Iron, in Spleen (PMID 32129080)
- Deferiprone inhibits the reaction [[Iron, Dietary results in decreased iron ion homeostasis] which results in increased abundance of Iron], in Plasma (PMID 31542421)
- Deferiprone inhibits the reaction [[Iron, Dietary results in decreased iron ion homeostasis] which results in increased abundance of Iron], in Heart (PMID 31542421)
- [Deferoxamine affects iron ion homeostasis] which results in decreased abundance of Iron, in Serum (PMID 39643152)
- [Deferoxamine affects iron ion homeostasis] which results in decreased abundance of Iron, in Brain (PMID 39643152)
- Deferoxamine inhibits the reaction [[[Iron-Dextran Complex results in increased abundance of Iron] which affects iron ion homeostasis] which results in increased abundance of Iron], in Liver (PMID 38971422)
- Deferoxamine inhibits the reaction [[[Iron-Dextran Complex results in increased abundance of Iron] which affects iron ion homeostasis] which results in increased abundance of Iron], in Spleen (PMID 38971422)
- Deferoxamine inhibits the reaction [[[Iron-Dextran Complex results in increased abundance of Iron] which affects iron ion homeostasis] which results in increased abundance of Iron], in Kidney (PMID 38971422)
- Deferoxamine inhibits the reaction [[[Iron-Dextran Complex results in increased abundance of Iron] which affects iron ion homeostasis] which results in increased abundance of Iron], in Diaphyses (PMID 38971422)
- Deferoxamine inhibits the reaction [[[Iron-Dextran Complex results in increased abundance of Iron] which affects iron ion homeostasis] which results in increased abundance of Iron], in Bone Marrow (PMID 38971422)
- Deferoxamine inhibits the reaction [[[Iron-Dextran Complex results in increased abundance of Iron] which affects iron ion homeostasis] which results in increased abundance of Iron], in Serum (PMID 38971422)
- Deferoxamine inhibits the reaction [[Valproic Acid affects iron ion homeostasis] which results in increased abundance of Iron], in Liver (PMID 39147356)
- [Diethylhexyl Phthalate affects iron ion homeostasis] which results in increased abundance of Iron, in Testis (PMID 39360521)
- [Doxorubicin affects iron ion homeostasis] which results in decreased abundance of Iron, in Serum (PMID 35667395)
- [Doxorubicin affects iron ion homeostasis] which results in decreased abundance of Iron, in Liver (PMID 35667395)
- [Doxorubicin affects iron ion homeostasis] which results in increased abundance of Iron, in Heart (PMID 35667395, 36195186)
- empagliflozin inhibits the reaction [[Sorafenib affects iron ion homeostasis] which results in increased abundance of Iron], in Myocardium (PMID 38884142)
- [Ethanol affects iron ion homeostasis] which results in increased abundance of Iron, in Blood (PMID 34590183)
- [Ethanol affects iron ion homeostasis] which results in increased abundance of Iron, in Liver (PMID 34590183)
- [Ethanol affects iron ion homeostasis] which results in increased abundance of Iron, in Brain (PMID 34590183)
- [Ethanol affects iron ion homeostasis] which results in increased abundance of Iron, in Serum (PMID 34864093)
- [Ethanol affects iron ion homeostasis] which results in increased abundance of Iron, in Heart Atria (PMID 34864093)
- ferrostatin-1 inhibits the reaction [[Cisplatin affects iron ion homeostasis] which results in increased abundance of Iron], in Ovary (PMID 38056807)
- ferrostatin-1 inhibits the reaction [[Ethanol affects iron ion homeostasis] which results in increased abundance of Iron], in Serum (PMID 34864093)
- ferrostatin-1 inhibits the reaction [[Ethanol affects iron ion homeostasis] which results in increased abundance of Iron], in Heart Atria (PMID 34864093)
- ferrostatin-1 inhibits the reaction [[Valproic Acid affects iron ion homeostasis] which results in increased abundance of Iron], in Liver (PMID 39147356)
- [Firemaster BP-6 affects iron ion homeostasis] which results in increased abundance of Iron, in Liver (PMID 39934342)
- [Folic Acid affects iron ion homeostasis] which results in increased abundance of Iron, in Kidney (PMID 35772596)
- Grape Seed Proanthocyanidins inhibits the reaction [[Sodium Fluoride results in decreased iron ion homeostasis] which results in increased abundance of Iron], in Liver (PMID 29743442)
- GSK3B protein affects the reaction [[Cisplatin affects iron ion homeostasis] which results in increased abundance of Iron], in Kidney (PMID 38014886)
- [Iron-Dextran Complex results in increased abundance of Iron] which affects iron ion homeostasis, in Liver (PMID 38971422)
- [Iron-Dextran Complex results in increased abundance of Iron] which affects iron ion homeostasis, in Spleen (PMID 38971422)
- [Iron-Dextran Complex results in increased abundance of Iron] which affects iron ion homeostasis, in Kidney (PMID 38971422)
- [Iron-Dextran Complex results in increased abundance of Iron] which affects iron ion homeostasis, in Serum (PMID 38971422)
- [Iron-Dextran Complex results in increased abundance of Iron] which affects iron ion homeostasis, in Diaphyses (PMID 38971422)
- [Iron-Dextran Complex results in increased abundance of Iron] which affects iron ion homeostasis, in Bone Marrow (PMID 38971422)
- [[Iron-Dextran Complex results in increased abundance of Iron] which affects iron ion homeostasis] which results in increased abundance of Iron, in Liver (PMID 38971422)
- [[Iron-Dextran Complex results in increased abundance of Iron] which affects iron ion homeostasis] which results in increased abundance of Iron, in Spleen (PMID 38971422)
- [[Iron-Dextran Complex results in increased abundance of Iron] which affects iron ion homeostasis] which results in increased abundance of Iron, in Kidney (PMID 38971422)
- [[Iron-Dextran Complex results in increased abundance of Iron] which affects iron ion homeostasis] which results in increased abundance of Iron, in Serum (PMID 38971422)
- [[Iron-Dextran Complex results in increased abundance of Iron] which affects iron ion homeostasis] which results in increased abundance of Iron, in Diaphyses (PMID 38971422)
- [[Iron-Dextran Complex results in increased abundance of Iron] which affects iron ion homeostasis] which results in increased abundance of Iron, in Bone Marrow (PMID 38971422)
- [Iron, Dietary results in decreased iron ion homeostasis] which results in increased abundance of Iron, in Plasma (PMID 31542421)
- [Iron, Dietary results in decreased iron ion homeostasis] which results in increased abundance of Iron, in Heart (PMID 31542421)
- [LEP protein mutant form affects iron ion homeostasis] which results in decreased abundance of Iron, in Serum (PMID 38906502)
- [lipopolysaccharide, E coli O55-B5 affects iron ion homeostasis] which results in increased abundance of Iron, in Lung (PMID 38454815)
- [lipopolysaccharide, E coli O55-B5 affects iron ion homeostasis] which results in increased abundance of Iron, in Uterus (PMID 37734199)
- [Matrines affects iron ion homeostasis] which results in increased abundance of Iron, in Liver (PMID 37716422)
- [nickel monoxide results in decreased iron ion homeostasis] which results in increased abundance of Iron, in Lung (PMID 35061333)
- nuciferine inhibits the reaction [[lipopolysaccharide, E coli O55-B5 affects iron ion homeostasis] which results in increased abundance of Iron], in Uterus (PMID 37734199)
- [ochratoxin A affects iron ion homeostasis] which results in increased abundance of Iron, in Kidney (PMID 39053875)
- Patulin promotes the reaction [[Folic Acid affects iron ion homeostasis] which results in increased abundance of Iron], in Kidney (PMID 35772596)
- Polystyrenes inhibits the reaction [[[Cadmium Chloride results in increased abundance of Cadmium] which affects iron ion homeostasis] which results in increased abundance of Iron], in Lung (PMID 37022104)
- [PPT1 protein affects iron ion homeostasis] which results in increased abundance of Iron, in Cerebellum (PMID 24804307)
- [PPT1 protein affects iron ion homeostasis] which results in increased abundance of Iron, in Olfactory Bulb (PMID 24804307)
- [PPT1 protein affects iron ion homeostasis] which results in increased abundance of Iron, in Spinal Cord (PMID 24804307)
- Quercetin inhibits the reaction [[ochratoxin A affects iron ion homeostasis] which results in increased abundance of Iron], in Kidney (PMID 39053875)
- Rosiglitazone inhibits the reaction [[Cisplatin affects iron ion homeostasis] which results in increased abundance of Iron], in Ovary (PMID 38056807)
- salvianolic acid A inhibits the reaction [[[sodium arsenite results in increased abundance of Arsenic] which affects iron ion homeostasis] which results in increased abundance of Iron], in Tissues (PMID 37879473)
- selenomethylselenocysteine inhibits the reaction [[Diethylhexyl Phthalate affects iron ion homeostasis] which results in increased abundance of Iron], in Testis (PMID 39360521)
- sinpeinine A promotes the reaction [[[Azoxymethane co-treated with Dextran Sulfate] affects iron ion homeostasis] which results in increased abundance of Iron], in Colon (PMID 39551424)
- [[sodium arsenite results in increased abundance of Arsenic] which affects iron ion homeostasis] which results in increased abundance of Iron, in Tissues (PMID 37879473)
- [Sodium Fluoride results in decreased iron ion homeostasis] which results in increased abundance of Iron, in Liver (PMID 29743442)
- [Sorafenib affects iron ion homeostasis] which results in increased abundance of Iron, in Myocardium (PMID 38884142)
- [Sunitinib affects iron ion homeostasis] which results in increased abundance of Iron, in Heart (PMID 38101598)
- tempol inhibits the reaction [[lipopolysaccharide, E coli O55-B5 affects iron ion homeostasis] which results in increased abundance of Iron], in Lung (PMID 38454815)
- [Tetrachlorodibenzodioxin results in decreased iron ion homeostasis] which results in increased abundance of Iron, in Blood (PMID 28213091)
- [Tetrachlorodibenzodioxin results in decreased iron ion homeostasis] which results in increased abundance of Iron, in Urine (PMID 28213091)
- [Valproic Acid affects iron ion homeostasis] which results in increased abundance of Iron, in Liver (PMID 39147356)
- [Iron-Dextran Complex results in increased abundance of Iron] which affects lipid catabolic process, in Liver (PMID 33393188)
- [[Iron-Dextran Complex results in increased abundance of Iron] which affects lipid catabolic process] which results in increased abundance of Malondialdehyde, in Liver (PMID 33393188)
- [Iron co-treated with NADP] results in increased lipid oxidation, in Liver (PMID 3105541)
- Iron affects the reaction [Anthracyclines results in increased membrane lipid catabolic process], in Microsomes (PMID 6411900)
- [1-Methyl-4-phenyl-1,2,3,6-tetrahydropyridine results in decreased multicellular organismal iron ion homeostasis] which results in increased abundance of Iron, in Serum (PMID 25968939)
- [ginkgetin binds to Iron] inhibits the reaction [1-Methyl-4-phenyl-1,2,3,6-tetrahydropyridine results in decreased multicellular organismal iron ion homeostasis], in Serum (PMID 25968939)
- [ginkgetin binds to Iron] inhibits the reaction [[1-Methyl-4-phenyl-1,2,3,6-tetrahydropyridine results in decreased multicellular organismal iron ion homeostasis] which results in increased abundance of Iron], in Serum (PMID 25968939)
- ginkgetin inhibits the reaction [[1-Methyl-4-phenyl-1,2,3,6-tetrahydropyridine results in decreased multicellular organismal iron ion homeostasis] which results in increased abundance of Iron], in Serum (PMID 25968939)
- [Paraquat affects multicellular organismal iron ion homeostasis] which results in increased abundance of Iron, in Mesencephalon (PMID 32294219)
- [Iron co-treated with Ethanol] results in increased negative regulation of superoxide dismutase activity, in Liver (PMID 24569067)
- Iron results in increased negative regulation of superoxide dismutase activity, in Liver (PMID 24569067)
- Quercetin inhibits the reaction [[Iron co-treated with Ethanol] results in increased negative regulation of superoxide dismutase activity], in Liver (PMID 24569067)
- Quercetin inhibits the reaction [Iron results in increased negative regulation of superoxide dismutase activity], in Liver (PMID 24569067)
- Acetylcysteine inhibits the reaction [[Iron-Dextran Complex results in increased abundance of Iron] which results in increased osteoclast proliferation], in Femur, Cancellous Bone (PMID 38971422)
- Deferoxamine inhibits the reaction [[Iron-Dextran Complex results in increased abundance of Iron] which results in increased osteoclast proliferation], in Femur, Cancellous Bone (PMID 38971422)
- [Iron-Dextran Complex results in increased abundance of Iron] which results in increased osteoclast proliferation, in Femur, Cancellous Bone (PMID 38971422)
- [Diethylhexyl Phthalate results in increased abundance of Iron] which results in increased positive regulation of ferroptosis, in Testis (PMID 34863575)
- beta-N-methylamino-L-alanine promotes the reaction [Iron results in increased positive regulation of neuron death], in Cerebral Cortex, Neurons, Astrocytes, Cells, Cultured (PMID 17098435)
- Iron results in increased positive regulation of neuron death, in Cerebral Cortex, Neurons, Astrocytes, Cells, Cultured (PMID 17098435)
- [[Particulate Matter results in increased abundance of Iron] which results in increased positive regulation of reactive oxygen species biosynthetic process] which results in increased abundance of Reactive Oxygen Species, in RAW 264.7 Cells (PMID 32007923)
- [Iron co-treated with Ethanol] results in increased positive regulation of reactive oxygen species metabolic process, in Liver (PMID 24569067)
- Iron results in increased positive regulation of reactive oxygen species metabolic process, in Liver (PMID 24569067)
- Quercetin inhibits the reaction [[Iron co-treated with Ethanol] results in increased positive regulation of reactive oxygen species metabolic process], in Liver (PMID 24569067)
- Quercetin inhibits the reaction [Iron results in increased positive regulation of reactive oxygen species metabolic process], in Liver (PMID 24569067)
- [Deferoxamine affects response to paracetamol] which results in decreased abundance of Iron, in Serum (PMID 34401974)
- [Iron-Dextran Complex results in increased abundance of Iron] which results in increased thioredoxin-disulfide reductase activity, in Liver (PMID 33393188)
